Compound: Luciferyl sulfate
KEGG compound C02555

## Properties
* Formula: C26H21N3O5S
* Exact mass: 487.1202
* Mol weight: 487.53

## Reactions
* 3'-Phosphoadenylyl sulfate + Renilla luciferin <=> Adenosine 3',5'-bisphosphate + Luciferyl sulfate (R03138, EC 2.8.2.10)

## Cross-references
* PubChem: 5556
* ChEBI: 17706
* NIKKAJI: J2.738.963E
